Relations of Homo sapiens SLC27A2 in Recon X, through Pathway Commons (part 1 of 2)
Pathway Commons derived these pairs by rule from the database's reactions. Any PMIDs belong to those reactions, and may not test the pair.

SLC27A2 catalyses a step that follows the step catalysed by AACS [PMID 10843999, 11591435, 12623130, 16357361, 16868315, 17495600 and 1 more]; AANAT [PMID 8661026, 10198260, 10479480, 10722724, 10749848, 11591435 and 8 more]; ACAA1 [PMID 7649996, 7775433, 7923814, 8584017, 9568246, 9784915 and 14 more]; ACAA2 [PMID 8584017, 9784915, 10479480]; ACAT1 [PMID 8584017, 9784915, 10198260, 10479480, 17371050, 21683154]; ACAT2 [PMID 7911016, 8584017, 9380443, 9784915, 10198260, 10479480 and 15 more]; ACOT12 [PMID 238571, 2901103, 6109001, 10198260, 10479480, 10749848 and 25 more]; ACOT2 [PMID 9784915, 10092594, 10198260, 10479480, 10675551, 10944470 and 6 more]; ACOT4 [PMID 9153233, 9784915, 10092594, 10198260, 10479480, 10578051 and 15 more]; ACOT6 [PMID 9153233, 10092594, 10198260, 10479480, 10578051, 10817395 and 13 more]; ACOT8 [PMID 1121274, 3746130, 6378901, 9153233, 9784915, 10092594 and 21 more]; ACOX1 [PMID 1047780, 8973539, 9784915, 10407780, 10479480, 10675551 and 3 more]; ACOX3 [PMID 1047780, 8973539, 9784915, 10407780, 10479480, 10675551 and 3 more]; ACP2 [PMID 3741411, 6884990, 10884298, 11591435, 12239217, 12543708 and 5 more]; ACP3 [PMID 3741411, 6884990, 10884298, 11591435, 12239217, 12543708 and 5 more]; ACP5 [PMID 3741411, 6884990, 10884298, 11591435, 12239217, 12543708 and 5 more]; ACP6 [PMID 3741411, 6884990, 10884298, 11591435, 12239217, 12543708 and 5 more]; ACSBG2 [PMID 16868315, 17762044]; ACSL1 [PMID 1531127, 9784915, 10198260, 10479480, 10675551, 11060359 and 10 more]; ACSL3 [PMID 1531127, 9784915, 10198260, 10479480, 10675551, 11060359 and 8 more]; ACSL4 [PMID 9784915, 10198260, 10479480, 10675551, 11060359, 11356164 and 7 more]; ACSL5 [PMID 1531127, 9784915, 10198260, 10479480, 10675551, 11060359 and 4 more]; ACSS2 [PMID 10843999, 12623130]; ADK; ADSL [PMID 1302001, 2004782].
SLC27A2 catalyses a step that follows the step catalysed by AGPAT1 [PMID 838734, 9212163, 9461603, 10198260, 10479480, 10749848 and 17 more]; AGPAT2 [PMID 9212163, 9461603, 10198260, 10479480, 10749848, 11591435 and 16 more]; AGPAT4 [PMID 9212163, 9461603, 10198260, 10479480, 10749848, 11591435 and 16 more]; AGPAT5 [PMID 9212163, 9461603, 10198260, 10479480, 10749848, 11591435 and 17 more]; AK1; AK5 [PMID 9434148]; AK7; ALDH1A3 [PMID 6884990, 11579996, 11591435, 11946484, 12810727, 16357361 and 3 more]; ALDH3A1 [PMID 1591235, 6884990, 9784915, 9799565, 9862787, 11368003 and 8 more]; ALDH3A2 [PMID 1591235, 8144536, 8528251, 9133646, 9662422, 9784915 and 10 more]; ALDH3B1 [PMID 6884990, 11579996, 11591435, 11946484, 12810727, 16357361 and 3 more]; ALDH3B2 [PMID 6884990, 11579996, 11591435, 11946484, 12810727, 16357361 and 3 more]; ALDOB [PMID 1735445, 1988962, 2355017, 6361812, 7892212, 9784915 and 7 more]; ALDOC [PMID 1735445, 1988962, 2355017, 6361812, 7892212, 9784915 and 7 more]; ALPG [PMID 3741411, 6884990, 10884298, 11591435, 12239217, 12543708 and 5 more]; ALPI [PMID 3741411, 6884990, 10884298, 11591435, 12239217, 12543708 and 5 more]; ALPL [PMID 3741411, 6884990, 10884298, 11591435, 12239217, 12543708 and 5 more]; ALPP [PMID 3741411, 6884990, 10884298, 11591435, 12239217, 12543708 and 5 more]; AMACR [PMID 11060344, 11060359, 11356164]; AOX1 [PMID 131802, 1810251, 7061426, 7150652, 8717435, 16906315]; APRT [PMID 14674717, 15196008]; ASNS [PMID 2564390, 2886907]; ATP1A1 [PMID 8833915, 9159180, 10456317, 10479480, 12856180, 15522816]; ATP1A2 [PMID 8833915, 9159180, 10456317, 10479480, 12856180, 15522816]; ATP1A3 [PMID 8833915, 9159180, 10456317, 10479480, 12856180, 15522816].
SLC27A2 catalyses a step that follows the step catalysed by ATP1A4 [PMID 8833915, 9159180, 10456317, 10479480, 12856180, 15522816]; ATP1B1 [PMID 8833915, 9159180, 10456317, 10479480, 12856180, 15522816]; ATP1B2 [PMID 8833915, 9159180, 10456317, 10479480, 12856180, 15522816]; ATP1B3 [PMID 8833915, 9159180, 10456317, 10479480, 12856180, 15522816]; ATP1B4 [PMID 8833915, 9159180, 10456317, 10479480, 12856180, 15522816]; BAAT [PMID 2037576, 8034703, 9153233, 9784915, 10092594, 10198260 and 28 more]; BPNT1 [PMID 10224133]; CFAP410 [PMID 1735445, 1988962, 2355017, 6361812, 7892212, 9784915 and 1 more]; CHAT [PMID 1339386, 10198260, 10479480, 10749848, 10861222, 11591435 and 7 more]; CLTRN [PMID 10479480, 12856180, 15522816, 15632147, 18195088, 18400692 and 2 more]; COASY [PMID 10198260, 10479480, 10749848, 11591435, 11923312, 11980911 and 8 more]; CPT1A [PMID 44, 1988962, 3955080, 7551818, 7977144, 8214594 and 49 more]; CPT1B [PMID 44, 1988962, 3955080, 7551818, 7977144, 8214594 and 48 more]; CPT1C [PMID 44, 1988962, 3955080, 7551818, 7977144, 8214594 and 37 more]; CPT2 [PMID 44, 1528846, 1988962, 3955080, 7551818, 7977144 and 38 more]; CRAT [PMID 2351134, 3759988, 7654220, 7829107, 9784915, 10198260 and 11 more]; CROT [PMID 2005, 7829107, 9784915, 10198260, 10479480, 10486279 and 9 more]; CYP1A2 [PMID 9694844, 9784915]; CYP1B1 [PMID 9694844, 9784915]; CYP2A13 [PMID 9694844, 9784915]; CYP2A6 [PMID 9694844, 9784915]; CYP2B6 [PMID 9694844, 9784915]; CYP2C18 [PMID 9694844, 9784915]; CYP2C9 [PMID 9694844, 9784915]; CYP2D6 [PMID 9694844, 9784915].
SLC27A2 catalyses a step that follows the step catalysed by CYP2E1 [PMID 9694844, 9784915]; CYP2F1 [PMID 9694844, 9784915]; CYP2J2 [PMID 9694844, 9784915]; CYP2S1 [PMID 9694844, 9784915]; CYP3A4 [PMID 9694844, 9784915]; CYP3A43 [PMID 9694844, 9784915]; CYP3A7 [PMID 9694844, 9784915]; CYP4B1 [PMID 9694844, 9784915]; CYP4F11 [PMID 9694844, 9784915]; CYP4F12 [PMID 9694844, 9784915]; CYP4F8 [PMID 9694844, 9784915]; CYP4X1 [PMID 9694844, 9784915]; CYP4Z1 [PMID 9694844, 9784915]; DGAT1 [PMID 9756920, 10198260, 10479480, 10749848, 11481335, 11591435 and 10 more]; DGAT2 [PMID 9756920, 10198260, 10479480, 10749848, 11481335, 11591435 and 10 more]; DHRS4 [PMID 8244977, 8847485, 9784915, 9862787]; ELOVL1 [PMID 9784915, 10198260, 10479480, 10749848, 10970790, 11980911 and 7 more]; ELOVL4 [PMID 10198260, 10479480, 10749848, 11138005, 11591435, 11980911 and 10 more]; ENPP1 [PMID 1315502, 3741411, 6884990, 10884298, 11591435, 12239217 and 6 more]; FAM227B [PMID 448355, 487087]; FASN [PMID 2669958, 7567999, 9759482, 9784915, 10198260, 10479480 and 20 more]; GALK1 [PMID 448355, 487087]; GANC [PMID 7018580, 7061426, 7150652, 8717435, 12370436, 16906315]; GBA1 [PMID 7061426, 7150652, 8717435, 15982918, 16906315]; GMPS.
SLC27A2 catalyses a step that follows the step catalysed by GNPAT [PMID 8186247, 9459311, 9536089, 9784915, 10198260, 10215861 and 16 more]; GNPNAT1 [PMID 10198260, 10479480, 10749848, 11591435, 11980911, 16357361 and 6 more]; GPAT4 [PMID 9212163, 9461603, 10198260, 10479480, 10749848, 11591435 and 18 more]; GPD2 [PMID 1924964, 2009071, 2884217, 7341659, 10843999, 11591435 and 4 more]; HACL1 [PMID 8144536, 10198260, 11356164, 11591435]; HADHB [PMID 8584017, 9784915, 10479480]; HIBCH [PMID 8824301, 10198260, 11591435, 13457352, 16357361, 16868315 and 3 more]; HLCS; HMGCR [PMID 1967820, 2991281, 6833883, 9784915, 10198260, 10479480 and 12 more]; HMGCS1 [PMID 1358203, 7913309, 10198260, 10479480, 10749848, 11591435 and 7 more]; HMGCS2 [PMID 1358203, 7893153, 10198260, 11591435, 16357361, 16868315 and 3 more]; IDH1 [PMID 1735445, 1988962, 2355017, 6361812, 7892212, 9784915 and 11 more]; IDH2 [PMID 1735445, 1988962, 2355017, 6361812, 7892212, 9784915 and 11 more]; ITPA [PMID 1735445, 1988962, 2355017, 6361812, 7892212, 9784915 and 7 more]; LEFTY1 [PMID 438652, 6173037, 10749848, 10884298, 11591435, 15026425 and 4 more]; MARK1 [PMID 1735445, 1988962, 2355017, 6361812, 7892212, 9784915 and 1 more]; MOGAT1 [PMID 10198260, 10479480, 10749848, 11591435, 11980911, 12618427 and 9 more]; MOGAT2 [PMID 10198260, 10479480, 10749848, 11591435, 11980911, 12618427 and 9 more]; MYO5B [PMID 8584017, 9784915, 10479480]; NADSYN1; NME1 [PMID 1735445, 1988962, 2355017, 6361812, 7061426, 7150652 and 5 more]; NME1-NME2 [PMID 1735445, 1988962, 2355017, 6361812, 7892212, 9784915 and 1 more]; NME2 [PMID 1735445, 1988962, 2355017, 6361812, 7061426, 7150652 and 5 more]; NME3 [PMID 1735445, 1988962, 2355017, 6361812, 7061426, 7150652 and 5 more]; NME4 [PMID 1735445, 1988962, 2355017, 6361812, 7892212, 9784915 and 1 more].
SLC27A2 catalyses a step that follows the step catalysed by NME5 [PMID 1735445, 1988962, 2355017, 6361812, 7892212, 9784915 and 1 more]; NME6 [PMID 1735445, 1988962, 2355017, 6361812, 7061426, 7150652 and 5 more]; NME7 [PMID 1735445, 1988962, 2355017, 6361812, 7892212, 9784915 and 1 more]; NUDT12 [PMID 3741411, 6884990, 10884298, 11591435, 12239217, 12543708 and 5 more]; NUDT2 [PMID 7767787, 9479504]; NUDT5 [PMID 10567213, 10722730, 12717453]; OXSM [PMID 9759482, 9784915, 10479480, 10675551, 11060359, 11356164 and 3 more]; PDE10A [PMID 8884271, 9210593, 9419816, 10725373, 10872825, 10906126 and 13 more]; PDE11A [PMID 8884271, 9210593, 9419816, 10725373, 10872825, 10906126 and 13 more]; PDE1B [PMID 8884271, 9210593, 9419816, 10725373, 10872825, 10906126 and 13 more]; PDE1C [PMID 8884271, 9210593, 9419816, 10725373, 10872825, 10906126 and 13 more]; PDE3A [PMID 8884271, 9210593, 9419816, 10725373, 10872825, 10906126 and 13 more]; PDE4A [PMID 8884271, 9210593, 9419816, 10725373, 10872825, 10906126 and 13 more]; PDE4B [PMID 8884271, 9210593, 9419816, 10725373, 10872825, 10906126 and 13 more]; PDE4D [PMID 8884271, 9210593, 9419816, 10725373, 10872825, 10906126 and 13 more]; PDE7B [PMID 8884271, 9210593, 9419816, 10725373, 10872825, 10906126 and 13 more]; PDE8B [PMID 8884271, 9210593, 9419816, 10725373, 10872825, 10906126 and 13 more]; PFKL [PMID 1735445, 1988962, 2355017, 6361812, 7892212, 9784915 and 1 more]; PFKM [PMID 1735445, 1988962, 2355017, 6361812, 7892212, 9784915 and 1 more]; PFKP [PMID 1735445, 1988962, 2355017, 6361812, 7892212, 9784915 and 1 more]; PGGHG [PMID 7061426, 7150652, 8717435, 16906315]; PIGW [PMID 10479480, 10749848, 11591435, 11980911, 14517336, 16357361 and 4 more]; PKLR [PMID 1735445, 1988962, 2355017, 6361812, 7892212, 9784915 and 1 more]; PKM [PMID 1735445, 1988962, 2355017, 6361812, 7892212, 9784915 and 1 more]; PPCDC [PMID 438652, 6173037, 9784915, 10479480, 10749848, 10884298 and 1 more].
SLC27A2 catalyses a step that follows the step catalysed by PPCS; PRPS1; PRPS2; PYCR1 [PMID 438652, 6173037, 10749848, 10884298, 11591435, 15026425 and 4 more]; PYCR2 [PMID 438652, 6173037, 10749848, 10884298, 11591435, 15026425 and 4 more]; PYCR3 [PMID 438652, 6173037, 10749848, 10884298, 11591435, 15026425 and 4 more]; PYGB [PMID 3346228, 7061426, 7150652, 8717435, 16906315]; PYGL [PMID 3346228, 7061426, 7150652, 8717435, 16906315]; PYGM [PMID 3346228, 7061426, 7150652, 8717435, 16906315]; RRM1 [PMID 1324004, 2206910, 10479480, 12719981, 12856180, 14722772 and 5 more]; RRM2 [PMID 1324004, 2206910, 10479480, 12719981, 12856180, 14722772 and 5 more]; RRM2B [PMID 1324004, 2206910, 10479480, 12719981, 12856180, 14722772 and 5 more]; SAT1 [PMID 1985966, 7873553, 8360194, 10198260, 10479480, 10749848 and 10 more]; SAT2 [PMID 10198260, 11591435, 12803540, 16357361, 16868315, 17495600 and 2 more]; SCP2 [PMID 1703300, 9784915, 10198260, 10479480, 10675551, 10706581 and 4 more]; SEPHS1 [PMID 6461656, 8811175]; SLC10A2 [PMID 6469982, 7592981, 8132774, 9109432, 10479480, 12851823 and 3 more]; SLC12A1 [PMID 7629105, 8640224, 10479480, 10617769, 12657561, 12739168 and 2 more]; SLC12A3 [PMID 8528245, 8670281, 8812482, 10479480, 12739168, 12856180 and 1 more]; SLC13A1 [PMID 10479480, 10811962, 11161786, 12856180, 15522816]; SLC13A2 [PMID 8946005, 8967342, 10479480, 12177002, 12445824, 12856180 and 1 more]; SLC13A3 [PMID 10099705, 10479480, 10794676, 12856180, 15522816]; SLC13A4 [PMID 10479480, 10535998, 12856180, 15522816, 15607730]; SLC13A5 [PMID 8946005, 8967342, 10479480, 12177002, 12445824, 12856180 and 1 more]; SLC17A1 [PMID 8815811, 10479480, 12750889, 12759754, 12811560, 12856180 and 1 more].
SLC27A2 catalyses a step that follows the step catalysed by SLC17A2 [PMID 8815811, 10479480, 12750889, 12759754, 12811560, 12856180 and 1 more]; SLC17A3 [PMID 8815811, 10479480, 12750889, 12759754, 12811560, 12856180 and 1 more]; SLC17A4 [PMID 8815811, 10479480, 12750889, 12759754, 12811560, 12856180 and 1 more]; SLC1A1 [PMID 10479480, 12856180, 14530974, 15522816]; SLC1A2 [PMID 10479480, 12856180, 14530974, 15522816]; SLC1A4 [PMID 10479480, 11824937, 12856180, 14502423, 14530974, 15522816]; SLC1A5 [PMID 10479480, 12856180, 14530974, 15522816]; SLC1A6 [PMID 10479480, 12856180, 14530974, 15522816]; SLC1A7 [PMID 10479480, 12856180, 14530974, 15522816]; SLC20A1 [PMID 8815811, 10479480, 12750889, 12759754, 12811560, 12856180 and 1 more]; SLC22A5 [PMID 10479480, 10747860, 10891391, 10930503, 11133652, 11325958 and 4 more]; SLC23A1 [PMID 10471399, 10479480, 10556483, 10556521, 10631088, 11396616 and 5 more]; SLC24A2 [PMID 9478004, 10479480, 10484410, 10662833, 11294880, 12379639 and 3 more]; SLC24A3 [PMID 9478004, 10479480, 10484410, 10662833, 11294880, 12379639 and 3 more]; SLC25A16 [PMID 11591435, 14598172, 16357361, 16868315, 17495600, 17901542]; SLC25A20 [PMID 10479480, 10823827, 12856180, 15522816]; SLC27A3 [PMID 9878842, 10479480, 12856180, 15522816, 16357361, 16868315 and 2 more]; SLC27A4 [PMID 9, 2009, 9878842, 10479480, 10518211, 12856180 and 6 more]; SLC27A5 [PMID 6639941, 9784915, 10479480, 12856180, 15522816, 16357361 and 3 more]; SLC27A6 [PMID 16357361, 16868315, 17495600, 17901542]; SLC28A2 [PMID 10479480, 12856180, 12856181, 15522816]; SLC28A3 [PMID 10479480, 12856180, 12856181, 15522816]; SLC2A1 [PMID 1701966, 2182619, 2656669, 3103217, 3170580, 3399500 and 28 more]; SLC2A10 [PMID 1701966, 2182619, 2656669, 3103217, 3170580, 3399500 and 27 more]; SLC2A11 [PMID 1701966, 2182619, 2656669, 3103217, 3170580, 3399500 and 27 more].
SLC27A2 catalyses a step that follows the step catalysed by SLC2A12 [PMID 1701966, 2182619, 2656669, 3103217, 3170580, 3399500 and 27 more]; SLC2A14 [PMID 1701966, 2182619, 2656669, 3103217, 3170580, 3399500 and 27 more]; SLC2A2 [PMID 1701966, 2182619, 2656669, 3103217, 3170580, 3399500 and 27 more]; SLC2A3 [PMID 1701966, 2182619, 2656669, 3103217, 3170580, 3399500 and 27 more]; SLC2A4 [PMID 1701966, 2182619, 2656669, 3103217, 3170580, 3399500 and 27 more]; SLC2A6 [PMID 1701966, 2182619, 2656669, 3103217, 3170580, 3399500 and 27 more]; SLC2A7 [PMID 1701966, 2182619, 2656669, 3103217, 3170580, 3399500 and 27 more]; SLC2A8 [PMID 1701966, 2182619, 2656669, 3103217, 3170580, 3399500 and 27 more]; SLC2A9 [PMID 1701966, 2182619, 2656669, 3103217, 3170580, 3399500 and 27 more]; SLC33A1 [PMID 11591435, 16357361, 16868315, 17495600, 17901542]; SLC34A2 [PMID 8815811, 10479480, 12750889, 12759754, 12811560, 12856180 and 1 more]; SLC34A3 [PMID 8815811, 10479480, 12750889, 12759754, 12811560, 12856180 and 1 more]; SLC38A1 [PMID 1348489, 1376926, 7534987, 8954799, 10391915, 10479480 and 12 more]; SLC38A2 [PMID 1348489, 7534987, 8954799, 10479480, 10747860, 10891391 and 10 more]; SLC38A3 [PMID 10479480, 10823827, 12845534, 12856180, 15522816, 18195088]; SLC38A4 [PMID 1348489, 1376926, 7534987, 8954799, 10391915, 10479480 and 12 more]; SLC38A5 [PMID 10479480, 10823827, 12845534, 12856180, 15522816, 18195088]; SLC3A1 [PMID 10479480, 12856180, 14770310, 15522816]; SLC3A2 [PMID 1348489, 1376926, 7534987, 8954799, 10391915, 10479480 and 12 more]; SLC4A10 [PMID 10479480, 12856180, 14722772, 15522816]; SLC4A7 [PMID 10479480, 10993873, 11875267, 12856180, 14722772, 15522816]; SLC4A8 [PMID 10479480, 12856180, 14722772, 15522816]; SLC5A1 [PMID 1372904, 2490366, 7061426, 7150652, 7537337, 7789985 and 17 more]; SLC5A10 [PMID 1372904, 1415574, 7061426, 7150652, 7537337, 7789985 and 10 more]; SLC5A11 [PMID 1372904, 7537337, 7789985, 10479480, 12039040, 12133831 and 4 more].
SLC27A2 catalyses a step that follows the step catalysed by SLC5A12 [PMID 1372904, 1415574, 7061426, 7150652, 7537337, 7789985 and 10 more]; SLC5A2 [PMID 1372904, 1415574, 7061426, 7150652, 7537337, 7789985 and 10 more]; SLC5A3 [PMID 1372904, 1415574, 2490366, 7061426, 7150652, 7537337 and 21 more]; SLC5A5 [PMID 1372904, 2490366, 7537337, 7789985, 8063771, 8559252 and 11 more]; SLC5A7 [PMID 10479480, 11027560, 11068039, 12675135, 12856180, 15522816]; SLC5A9 [PMID 1372904, 1415574, 7061426, 7150652, 7537337, 7789985 and 11 more]; SLC6A1 [PMID 10479480, 12719981, 12856180, 15522816]; SLC6A11 [PMID 10479480, 12719981, 12856180, 15522816]; SLC6A12 [PMID 10479480, 12719981, 12856180, 15522816]; SLC6A13 [PMID 10479480, 12719981, 12856180, 15522816]; SLC6A14 [PMID 1348489, 1376926, 7534987, 8954799, 10391915, 10479480 and 15 more]; SLC6A2 [PMID 10479480, 12719981, 12856180, 15522816]; SLC6A20 [PMID 10479480, 12856180, 15522816, 15632147, 18195088, 18400692 and 2 more]; SLC6A3 [PMID 10479480, 12719981, 12856180, 15522816]; SLC6A4 [PMID 10479480, 12719981, 12856180, 15522816]; SLC6A5 [PMID 10479480, 12719981, 12856180, 15522816]; SLC6A6 [PMID 1324004, 2206910, 8010975, 10479480, 12719981, 12856180 and 5 more]; SLC6A7 [PMID 10479480, 12719981, 12856180, 15522816]; SLC6A8 [PMID 10479480, 12719981, 12856180, 15522816]; SLC7A1 [PMID 1348489, 1376926, 7534987, 8954799, 10391915, 10479480 and 12 more]; SLC7A2 [PMID 1348489, 1376926, 7534987, 8954799, 10391915, 10479480 and 12 more]; SLC7A3 [PMID 1348489, 1376926, 7534987, 8954799, 10391915, 10479480 and 12 more]; SLC7A5 [PMID 10479480, 12856180, 14770309, 14770310, 15522816]; SLC7A6 [PMID 10479480, 11546643, 12856180, 14770309, 14770310, 15522816 and 1 more]; SLC7A7 [PMID 10479480, 11546643, 12856180, 14770310, 15522816, 18195088].
SLC27A2 catalyses a step that follows the step catalysed by SLC7A9 [PMID 10479480, 12811560, 12856180, 15522816]; SLC8A2 [PMID 2484986, 10479480, 12406570, 12856180, 15522816]; SLC9A1 [PMID 2536298, 2581505, 7631746, 7759094, 8199403, 8595899 and 6 more]; SLC9A2 [PMID 2536298, 2581505, 7631746, 7759094, 8199403, 8595899 and 6 more]; SLC9A3 [PMID 2536298, 2581505, 7631746, 7759094, 8199403, 8595899 and 6 more]; SLC9A4 [PMID 2536298, 2581505, 7631746, 7759094, 8199403, 8595899 and 6 more]; SLC9A7 [PMID 10479480, 11279194, 12856180, 15522816, 15522866]; SLC9A8 [PMID 10479480, 11279194, 12856180, 15522816, 15522866]; SOAT1 [PMID 8049197, 8407899, 9020103, 9756920, 9784915, 9857049 and 16 more]; SOAT2 [PMID 8049197, 8407899, 9756920, 10198260, 10438503, 10479480 and 12 more]; SPTLC1 [PMID 9363775, 10198260, 10479480, 10722674, 10749848, 11591435 and 18 more]; SPTLC2 [PMID 9363775, 10198260, 10479480, 10722674, 10749848, 11591435 and 18 more].